Nogales2020 - Genome-scale metabolic network of Pseudomonas putida (iJN1462) (BioModels BIOMD0000001093): Transport reactions (part 2 of 7)
Organism: Pseudomonas putida
826 reactions and 461 genes.
The model assigns no subsystems; reactions are grouped by the KEGG pathway of their KEGG reaction, so a group may be only a fragment of its pathway.

reaction | equation | compartment | EC | gene rule | PMID
CSNtex: Cytosine transport via diffusion (extracellular to periplasm) | Cytosine [extracellular space] <-> Cytosine [periplasm] | several | - | - | -
CSNt2pp: Cytosine transport in via proton symport (periplasm) | Cytosine [periplasm] + H+ [periplasm] -> Cytosine [cytosol] + H+ [cytosol] | several | - | codB [PP_3187] | -
CU2tex: Copper (Cu+2) transport via diffusion (extracellular to periplasm) | Copper [extracellular space] <-> Copper [periplasm] | several | - | - | -
CU2tpp: Copper transport in via permease (no H+) | Copper [periplasm] -> Copper [cytosol] | several | - | - | -
CU2abcpp: Copper (Cu+2) ABC transporter (periplasm) | ATP [cytosol] + Copper [cytosol] + H2O [cytosol] -> ADP [cytosol] + Copper [periplasm] + H+ [cytosol] + Phosphate [cytosol] | several | 3.6.3.4 | cadA-II [PP_0586] | -
CU2t4pp: Copper  Cu2  transport out via proton antiport  periplasm | Copper [cytosol] + H+ [periplasm] + Potassium [periplasm] -> Copper [periplasm] + H+ [cytosol] + Potassium [cytosol] | several | - | PP_0026 | -
Kt3pp: Potassium transport out via proton antiport (periplasm) | H+ [periplasm] + Potassium [cytosol] -> H+ [cytosol] + Potassium [periplasm] | several | - | kefB-III [PP_5246] or cvrA [PP_5066] or (mrpAB [PP_2230] and mrpC [PP_2229] and mrpD [PP_2228] and mrpE [PP_2227] and mrpF [PP_2226] and mrpG [PP_2225]) or kefB-I [PP_0713] or kefB-II [PP_3311] | -
CD2t4pp: Cadmium (Cd+2) transport out via proton antiport (periplasm) | Cadmium [cytosol] + H+ [periplasm] + Potassium [periplasm] -> Cadmium [periplasm] + H+ [cytosol] + Potassium [cytosol] | several | - | PP_0026 | -
CD2t6: Cadmium  Cd2  transport out via proton antiport  periplasmexternal | Cadmium [periplasm] + H+ [periplasm] -> Cadmium [extracellular space] + H+ [cytosol] | several | - | czcA-I [PP_0043] and czcB-I [PP_0044] and czcC-I [PP_0045] | -
CD2tex: Cadmium (Cd+2) transport via diffusion (extracellular to periplasm) | Cadmium [extracellular space] <-> Cadmium [periplasm] | several | - | - | -
CD2tpp: Cadmium (+2) transport in via permease (no H+) | Cadmium [periplasm] -> Cadmium [cytosol] | several | - | - | -
CD2abcpp: Cadmium (Cd+2) ABC transporter (periplasm) | ATP [cytosol] + Cadmium [cytosol] + H2O [cytosol] -> ADP [cytosol] + Cadmium [periplasm] + H+ [cytosol] + Phosphate [cytosol] | several | 3.6.3.46, 3.6.3.3 | cadA-III [PP_5139] | -
CD2t3pp: Cadmium (Cd+2) transport out via proton antiport (periplasm) | Cadmium [cytosol] + H+ [periplasm] -> Cadmium [periplasm] + H+ [cytosol] | several | - | fieF [PP_4774] | -
CD2t5: Cadmium  Cd2  transport out via proton antiport  cytosolexternal | Cadmium [cytosol] + H+ [periplasm] -> Cadmium [extracellular space] + H+ [cytosol] | several | - | czcA-I [PP_0043] and czcB-I [PP_0044] and czcC-I [PP_0045] | -
Kabcpp: Potassium ABC transporter (periplasm) | ATP [cytosol] + H2O [cytosol] + Potassium [periplasm] -> ADP [cytosol] + H+ [cytosol] + Potassium [cytosol] + Phosphate [cytosol] | several | 3.6.3.10, 3.6.3.12 | kdpA [PP_4161] and kdpB [PP_4160] and kdpC [PP_4159] | -
Kt2pp: Potassium transport in via proton symport (periplasm) | H+ [periplasm] + Potassium [periplasm] -> H+ [cytosol] + Potassium [cytosol] | several | - | kup [PP_1200] or (trkA [PP_0065] and trkH-I [PP_3953]) or (trkA [PP_0065] and trkH-II [PP_4507]) | -
Ktex: Potassium transport via diffusion (extracellular to periplasm) | Potassium [extracellular space] <-> Potassium [periplasm] | several | - | - | -
NI2t4pp: Nickel transport out via antiport (periplasm) | H+ [periplasm] + Potassium [periplasm] + Nickel [cytosol] -> H+ [cytosol] + Potassium [cytosol] + Nickel [periplasm] | several | - | PP_0026 | -
NI2tex: Nickel transport via diffusion (extracellular to periplasm) | Nickel [extracellular space] <-> Nickel [periplasm] | several | - | - | -
NI2tpp: Nickel (+2) transport in via permease (no H+) | Nickel [periplasm] -> Nickel [cytosol] | several | - | PP_1843 | -
NI2t3pp: Nickle (Ni+2) transport out via proton antiport (periplasm) | H+ [periplasm] + Nickel [cytosol] -> H+ [cytosol] + Nickel [periplasm] | several | - | fieF [PP_4774] | -
NI2uabcpp: Nickel transport via ABC system (uptake, periplasm) | ATP [cytosol] + H2O [cytosol] + Nickel [periplasm] -> ADP [cytosol] + H+ [cytosol] + Nickel [cytosol] + Phosphate [cytosol] | several | 3.6.3.24 | (nikA [PP_3342] and nikB [PP_3343] and nikC [PP_3344] and nikD [PP_3345] and nikE [PP_3346]) or mgtA [PP_2645] | -
NI2abcpp: Nickle (Ni+2) ABC transporter (periplasm) | ATP [cytosol] + H2O [cytosol] + Nickel [cytosol] -> ADP [cytosol] + H+ [cytosol] + Nickel [periplasm] + Phosphate [cytosol] | several | 3.6.3.24 | nikD [PP_3345] or nikE [PP_3346] | -
ZN2t4pp: Zinc transport out via antiport (periplasm) | H+ [periplasm] + Potassium [periplasm] + Zinc [cytosol] -> H+ [cytosol] + Potassium [cytosol] + Zinc [periplasm] | several | - | PP_0026 | -
ZN2t6: Zinc  Zn2  transport out via proton antiport  periplasmexternal | H+ [periplasm] + Zinc [periplasm] -> H+ [cytosol] + Zinc [extracellular space] | several | - | (czcA-I [PP_0043] and czcB-I [PP_0044] and czcC-I [PP_0045]) or (czcA-II [PP_2410] and czcB-II [PP_2409] and czcC-II [PP_2408]) | -
Zn2tex: Zinc (Zn+2) transport via diffusion (extracellular to periplasm) | Zinc [extracellular space] <-> Zinc [periplasm] | several | - | - | -
ZNabcpp: Zinc (Zn+2) transport via ABC system (periplasm) | ATP [cytosol] + H2O [cytosol] + Zinc [periplasm] -> ADP [cytosol] + H+ [cytosol] + Phosphate [cytosol] + Zinc [cytosol] | several | 3.6.3.5 | (PP_0120 and znuB [PP_0117] and znuC [PP_0118]) or (PP_3801 and PP_3802 and PP_3803) | -
ZN2abcpp: Zinc (Zn+2) ABC transporter, efflux (periplasm) | ATP [cytosol] + H2O [cytosol] + Zinc [cytosol] -> ADP [cytosol] + H+ [cytosol] + Phosphate [cytosol] + Zinc [periplasm] | several | 3.6.3.5 | cadA-I [PP_0041] or cadA-III [PP_5139] | -
ZN2t3pp: Zinc (Zn+2) transport out via proton antiport (periplasm) | H+ [periplasm] + Zinc [cytosol] -> H+ [cytosol] + Zinc [periplasm] | several | - | fieF [PP_4774] | -
ZN2t5: Zinc  Zn2  transport out via proton antiport  cytosolexternal | H+ [periplasm] + Zinc [cytosol] -> H+ [cytosol] + Zinc [extracellular space] | several | - | (czcA-I [PP_0043] and czcB-I [PP_0044] and czcC-I [PP_0045]) or (czcA-II [PP_2410] and czcB-II [PP_2409] and czcC-II [PP_2408]) | -
COBALTt4pp: Cobalt transport out via proton antiporter (periplasm) | Co2+ [cytosol] + H+ [periplasm] + Potassium [periplasm] -> Co2+ [periplasm] + H+ [cytosol] + Potassium [cytosol] | several | - | PP_0026 | -
COBALT2tex: Cobalt (Co+2) transport via diffusion (extracellular to periplasm) | Co2+ [extracellular space] <-> Co2+ [periplasm] | several | - | - | -
COBALT2tpp: Cobalt transport in via permease (no H+) | Co2+ [periplasm] -> Co2+ [cytosol] | several | - | PP_2955 or PP_1843 | -
COBALT2t3pp: Cobalt (Co+2) transport out via proton antiport (periplasm) | Co2+ [cytosol] + H+ [periplasm] -> Co2+ [periplasm] + H+ [cytosol] | several | - | fieF [PP_4774] | -
CU2tonex: Cupper transport via ton system  extracellular | Copper [extracellular space] + H+ [periplasm] -> Copper [periplasm] + H+ [cytosol] | several | - | oprC [PP_4838] and (exbB [PP_5306] and exbD [PP_5307] and tonB [PP_5308]) | -
CYANtex: Cyanide transport via diffusion (extracellular to periplasm) | Hydrogen cyanide [extracellular space] <-> Hydrogen cyanide [periplasm] | several | - | - | -
CYANt2pp: Cyanate transport via proton symport  periplasm | Hydrogen cyanide [periplasm] + H+ [periplasm] -> Hydrogen cyanide [cytosol] + H+ [cytosol] | several | - | PP_3751 or PP_0970 | -
CYSDtex: D-cysteine transport via diffusion (extracellular to periplasm) | D-Cysteine [extracellular space] <-> D-Cysteine [periplasm] | several | - | - | -
CYSDabcpp: D-cysteine uptake via ABC system (periplasm) | ATP [cytosol] + D-Cysteine [periplasm] + H2O [cytosol] -> ADP [cytosol] + D-Cysteine [cytosol] + H+ [cytosol] + Phosphate [cytosol] | several | - | - | -
CYStex: L-cysteine transport via diffusion (extracellular to periplasm) | L-Cysteine [extracellular space] <-> L-Cysteine [periplasm] | several | - | - | -
CYSabcpp: L-cysteine uptake via ABC system (periplasm) | ATP [cytosol] + L-Cysteine [periplasm] + H2O [cytosol] -> ADP [cytosol] + L-Cysteine [cytosol] + H+ [cytosol] + Phosphate [cytosol] | several | 3.6.3.21 | sctC [PP_0225] and fliY [PP_0227] and sctS [PP_0226] | -
CYStpp: L-cysteine export via facilitated transport | L-Cysteine [cytosol] -> L-Cysteine [periplasm] | several | - | eamA [PP_2872] | -
CYTBDpp: Cytochrome oxidase bd (ubiquinol-8: 2 protons) (periplasm) | 2 H+ [cytosol] + 0.5 O2 [cytosol] + Ubiquinol-8 [cytosol] -> H2O [cytosol] + 2 H+ [periplasm] + Ubiquinone-8 [cytosol] | several | - | cioB [PP_4650] and cioA [PP_4651] | -
CYTBO3_4pp: Cytochrome oxidase bo3 (ubiquinol-8: 4 protons) (periplasm) | 4 H+ [cytosol] + 0.5 O2 [cytosol] + Ubiquinol-8 [cytosol] -> H2O [cytosol] + 4 H+ [periplasm] + Ubiquinone-8 [cytosol] | several | - | cyoA [PP_0812] and cyoB [PP_0813] and cyoC [PP_0814] and cyoD [PP_0815] | -
DLEUtex: D leucine transport via diffusion  extracellular to periplasm | D Leucine [extracellular space] <-> D Leucine [periplasm] | several | - | - | -
DLEUabcpp: D leucine transport via ABC system  periplasm | ATP [cytosol] + H2O [cytosol] + D Leucine [periplasm] -> ADP [cytosol] + H+ [cytosol] + D Leucine [cytosol] + Phosphate [cytosol] | several | - | - | -
DLYStex: D lysine transport via diffusion  extracellular to periplasm | D-Lysine [extracellular space] <-> D-Lysine [periplasm] | several | - | oprD [PP_1206] | -
DLYSabcpp: D lysine transport via ABC system  periplasm | ATP [cytosol] + H2O [cytosol] + D-Lysine [periplasm] -> ADP [cytosol] + H+ [cytosol] + D-Lysine [cytosol] + Phosphate [cytosol] | several | - | (PP_0280 and PP_0281 and artJ [PP_0282] and aotP [PP_0283]) or (hisP [PP_4483] and hisM [PP_4484] and hisQ [PP_4485] and argT [PP_4486]) or (PP_3593 and PP_3594 and PP_3595 and PP_3597) | -
METDtex: D-methionine transport via diffusion (extracellular to periplasm) | D-Methionine [extracellular space] <-> D-Methionine [periplasm] | several | - | - | -
METDabcpp: D-methionine transport via ABC system (periplasm) | ATP [cytosol] + H2O [cytosol] + D-Methionine [periplasm] -> ADP [cytosol] + H+ [cytosol] + D-Methionine [cytosol] + Phosphate [cytosol] | several | - | (metI [PP_0113] and metN [PP_0114] and metQ [PP_0112]) or (metP [PP_0219] and metNB [PP_0220] and PP_0221) | -
DMGLYtex: Dimethylglycine transport via diffusion  extracellular to periplasm | N,N-Dimethylglycine [extracellular space] <-> N,N-Dimethylglycine [periplasm] | several | - | - | -
DMGLYBabcpp: Glycine betaine transport via ABC system  periplasm | ATP [cytosol] + N,N-Dimethylglycine [periplasm] + H2O [cytosol] -> ADP [cytosol] + N,N-Dimethylglycine [cytosol] + H+ [cytosol] + Phosphate [cytosol] | several | - | cbcV [PP_0294] and cbcW [PP_0295] and cbcX [PP_0296] | -
DMSO2tex: Dimethyl sulfone transport via diffusion  extracellular to periplasm | Dimethyl sulfone [extracellular space] <-> Dimethyl sulfone [periplasm] | several | - | oprE [PP_0234] | -
DMSO2abcpp: Dimethyl sulfone transport via ABC system  periplasm | ATP [cytosol] + Dimethyl sulfone [periplasm] + H2O [cytosol] -> ADP [cytosol] + Dimethyl sulfone [cytosol] + H+ [cytosol] + Phosphate [cytosol] | several | - | (ssuA [PP_0237] and ssuB [PP_0240] and ssuC [PP_0239]) or (tauA [PP_0233] and tauB-II [PP_0232] and tauC [PP_0231]) | -
ECTOtex: L ectoine transport via diffusion  extracellular to periplasm | L Ectoine [extracellular space] <-> L Ectoine [periplasm] | several | - | - | -
ECTOabcpp: L ectoine transport via ABC system  periplasm | ATP [cytosol] + L Ectoine [periplasm] + H2O [cytosol] -> ADP [cytosol] + L Ectoine [cytosol] + H+ [cytosol] + Phosphate [cytosol] | several | - | PP_4425 and PP_4428 and PP_4427 and PP_4426 | -
ETHAtex: Ethanolamine transport via diffusion (extracellular) | Ethanolamine [extracellular space] <-> Ethanolamine [periplasm] | several | - | - | -
ETHAt2pp: Ethanolamine transport in via proton symport | Ethanolamine [periplasm] + H+ [periplasm] -> Ethanolamine [cytosol] + H+ [cytosol] | several | - | PP_0544 | -
ETHSO3tex: Ethanesulfonate transport via diffusion (extracellular to periplasm) | Ethanesulfonate [extracellular space] <-> Ethanesulfonate [periplasm] | several | - | oprE [PP_0234] | -
ETHSO3abcpp: Ethanesulfonate transport via ABC system (periplasm) | ATP [cytosol] + Ethanesulfonate [periplasm] + H2O [cytosol] -> ADP [cytosol] + Ethanesulfonate [cytosol] + H+ [cytosol] + Phosphate [cytosol] | several | - | (tauA [PP_0233] and tauB-II [PP_0232] and tauC [PP_0231]) or (ssuA [PP_0237] and ssuB [PP_0240] and ssuC [PP_0239]) | -
ETOHtex: Ethanol transport via diffusion (extracellular to periplasm) | Ethanol [extracellular space] <-> Ethanol [periplasm] | several | - | - | -
ETOHtrpp: Ethanol reversible transport via diffusion (periplasm) | Ethanol [periplasm] <-> Ethanol [cytosol] | several | - | PP_s0001 | -
PPAtex: Propionate transport via diffusion | Propionate (n-C3:0) [extracellular space] <-> Propionate (n-C3:0) [periplasm] | several | - | - | -
PPAt4pp: Na+/Propionate symporter (periplasm) | Sodium [periplasm] + Propionate (n-C3:0) [periplasm] -> Sodium [cytosol] + Propionate (n-C3:0) [cytosol] | several | - | - | -
FBACabcpp: Ferribactin  ABC system  cytoplasm to periplasm | ATP [cytosol] + Ferribactin Pputida KT2440 specific [cytosol] + H2O [cytosol] -> ADP [cytosol] + Ferribactin Pputida KT2440 specific [periplasm] + H+ [cytosol] + Phosphate [cytosol] | several | - | pvdE [PP_4216] | -
FE2t3pp: Iron (Fe+2) transport out via proton antiport (periplasm) | Fe2+ [cytosol] + H+ [periplasm] -> Fe2+ [periplasm] + H+ [cytosol] | several | - | fieF [PP_4774] | -
FE2tex: Iron (II) transport via diffusion (extracellular to periplasm) | Fe2+ [extracellular space] <-> Fe2+ [periplasm] | several | - | - | -
FE3DCITtonex: Ferric-dicitrate transport via ton system (extracellular) | Fe(III)dicitrate [extracellular space] + H+ [periplasm] -> Fe(III)dicitrate [periplasm] + H+ [cytosol] | several | - | (fecA [PP_4613] and (exbB [PP_5306] and exbD [PP_5307] and tonB [PP_5308])) or (PP_0867 and (exbB [PP_5306] and exbD [PP_5307] and tonB [PP_5308])) | -
FE3DCIT2abcpp: Iron transport from ferric dicitrate via ABC system  periplasm | ATP [cytosol] + Fe(III)dicitrate [periplasm] + H2O [cytosol] -> ADP [cytosol] + Fe(III)dicitrate [cytosol] + H+ [cytosol] + Phosphate [cytosol] | several | - | ((PP_2593 or fatD [PP_2594]) and PP_2592 and fatB [PP_2591]) or (PP_2417 and PP_2416 and PP_2418) | -
FE3DCITabcpp: Iron transport from ferric-dicitrate via ABC system (periplasm) | ATP [cytosol] + Fe(III)dicitrate [periplasm] + H2O [cytosol] -> ADP [cytosol] + 2 Citrate [cytosol] + Iron (Fe3+) [cytosol] + H+ [cytosol] + Phosphate [cytosol] | several | - | ((PP_2593 or fatD [PP_2594]) and PP_2592 and fatB [PP_2591]) or (PP_2417 and PP_2416 and PP_2418) | -
CITt_kt: Citrate proton symport periplasm | Citrate [periplasm] + H+ [periplasm] <-> Citrate [cytosol] + H+ [cytosol] | several | - | PP_2703 or yraO [PP_2057] or citN [PP_0147] | -
FE3PYOVD2tonex: Ferrypioverdine  Pputida specific  Ton dependent transport | Ferrypyoverdine P putida KT2440 specific [extracellular space] + H+ [periplasm] -> Ferrypyoverdine P putida KT2440 specific [periplasm] + H+ [cytosol] | several | - | (PP_0669 and (exbB [PP_5306] and exbD [PP_5307] and tonB [PP_5308])) or (fpvA [PP_4217] and (exbB [PP_5306] and exbD [PP_5307] and tonB [PP_5308])) or (PP_0535 and (exbB [PP_5306] and exbD [PP_5307] and tonB [PP_5308])) | -
FE3PYOVDtonex: Ferrypioverdine  no specific  Ton dependent transport | Ferrypyoverdine [extracellular space] + H+ [periplasm] -> Ferrypyoverdine [periplasm] + H+ [cytosol] | several | - | (PP_0669 and (exbB [PP_5306] and exbD [PP_5307] and tonB [PP_5308])) or (fpvA [PP_4217] and (exbB [PP_5306] and exbD [PP_5307] and tonB [PP_5308])) or (PP_0535 and (exbB [PP_5306] and exbD [PP_5307] and tonB [PP_5308])) | -
FE3abcpp: Iron (III) transport via ABC system (periplasm to cytoplasm) | ATP [cytosol] + Iron (Fe3+) [periplasm] + H2O [cytosol] -> ADP [cytosol] + Iron (Fe3+) [cytosol] + H+ [cytosol] + Phosphate [cytosol] | several | 3.6.3.30 | (PP_4881 and PP_4882 and PP_1078) or (fbpA [PP_5196] and PP_5195 and PP_1078) | -
FECRMUtpp: Ferrichrome (minus Fe) secretion (to periplasm) | Ferrichrome minus Fe(III) [cytosol] + H+ [periplasm] -> Ferrichrome minus Fe(III) [periplasm] + H+ [cytosol] | several | - | - | -
FECRMUtex: Ferrichrome (minus Fe) secretion (to extracellular) | Ferrichrome minus Fe(III) [periplasm] + H+ [periplasm] -> Ferrichrome minus Fe(III) [extracellular space] + H+ [cytosol] | several | - | - | -
FECRMtonex: Ferrichrome transport via ton system (extracellular) | Ferrichrome [extracellular space] + H+ [periplasm] -> Ferrichrome [periplasm] + H+ [cytosol] | several | - | (PP_0350 and (exbB [PP_5306] and exbD [PP_5307] and tonB [PP_5308])) or (PP_4755 and (exbB [PP_5306] and exbD [PP_5307] and tonB [PP_5308])) | -
FECRMabcpp: Ferrichrome transport via ABC system (periplasm) | ATP [cytosol] + Ferrichrome [periplasm] + H2O [cytosol] -> ADP [cytosol] + Ferrichrome [cytosol] + H+ [cytosol] + Phosphate [cytosol] | several | 3.6.3.34 | (PP_2417 and PP_2416 and PP_2418) or ((PP_2593 or fatD [PP_2594]) and PP_2592 and fatB [PP_2591]) | -
FEENTERtonex: Fe-enterobactin transport via ton system (extracellular) | Fe-enterobactin [extracellular space] + H+ [periplasm] -> Fe-enterobactin [periplasm] + H+ [cytosol] | several | - | fepA [PP_2242] and (exbB [PP_5306] and exbD [PP_5307] and tonB [PP_5308]) | -
FEENTERabcpp: Fe-enterobactin transport via ABC system (periplasm) | ATP [cytosol] + Fe-enterobactin [periplasm] + H2O [cytosol] -> ADP [cytosol] + Fe-enterobactin [cytosol] + H+ [cytosol] + Phosphate [cytosol] | several | 3.6.3.34 | - | -
FEENTERtpp: Enterochelin transport (secretion) | Enterochelin [cytosol] + H+ [periplasm] -> Enterochelin [periplasm] + H+ [cytosol] | several | - | - | -
FEENTERtex: Enterochelin transport (secretion periplasm) | Enterochelin [periplasm] + H+ [periplasm] -> Enterochelin [extracellular space] + H+ [cytosol] | several | - | - | -
FEOXAMUtpp: Ferroxamine (minus Fe3) secretion (to periplasm) | Ferroxamine minus Fe(3) [cytosol] + H+ [periplasm] -> Ferroxamine minus Fe(3) [periplasm] + H+ [cytosol] | several | - | - | -
FEOXAMUtex: Ferroxamine (minus Fe3) secretion (to extracellular) | Ferroxamine minus Fe(3) [periplasm] + H+ [periplasm] -> Ferroxamine minus Fe(3) [extracellular space] + H+ [cytosol] | several | - | - | -
GAt1: Gallate outer membrane porin transport | Gallic acid [extracellular space] <-> Gallic acid [periplasm] | several | - | gllP [PP_2517] | -
GAt2pp: GAproton symport transport | Gallic acid [periplasm] + H+ [periplasm] <-> Gallic acid [cytosol] + H+ [cytosol] | several | - | PP_2519 | -
FEOXAMtonex: Ferroxamine transport via ton system (extracellular) | Generic ferrioxamine-Fe-III [extracellular space] + H+ [periplasm] -> Generic ferrioxamine-Fe-III [periplasm] + H+ [cytosol] | several | - | PP_0160 and (exbB [PP_5306] and exbD [PP_5307] and tonB [PP_5308]) | -
FEOXAMabcpp: Ferroxamine transport via ABC system (periplasm) | ATP [cytosol] + Generic ferrioxamine-Fe-III [periplasm] + H2O [cytosol] -> ADP [cytosol] + Generic ferrioxamine-Fe-III [cytosol] + H+ [cytosol] + Phosphate [cytosol] | several | - | (PP_2417 and PP_2416 and PP_2418) or ((PP_2593 or fatD [PP_2594]) and PP_2592 and fatB [PP_2591]) | -
FERtex: Ferulate transport via diffusion  extracellular to periplasm | Ferulate [extracellular space] <-> Ferulate [periplasm] | several | - | - | -
FERtpp: Ferulate transport via diffusion   periplasm | Ferulate [periplasm] <-> Ferulate [cytosol] | several | - | - | -
FORtex: Formate transport via diffusion (extracellular to periplasm) | Formate [extracellular space] <-> Formate [periplasm] | several | - | - | -
FORt2pp: Formate transport via proton symport (uptake only, periplasm) | Formate [periplasm] + H+ [periplasm] -> Formate [cytosol] + H+ [cytosol] | several | - | yfdC [PP_1156] | -
FRUtex: D-fructose transport via diffusion (extracellular to periplasm) | D-Fructose [extracellular space] <-> D-Fructose [periplasm] | several | - | oprB-I [PP_1019] or oprB-II [PP_1445] or oprB-III [PP_3570] | -
FRUptspp: D-fructose transport via PEP:Pyr PTS (periplasm) | D-Fructose [periplasm] + Phosphoenolpyruvate [cytosol] -> D-Fructose 1-phosphate [cytosol] + Pyruvate [cytosol] | several | - | fruA [PP_0795] and fruB [PP_0793] | -
PYRt2rpp: Pyruvate reversible transport via proton symport (periplasm) | H+ [periplasm] + Pyruvate [periplasm] <-> H+ [cytosol] + Pyruvate [cytosol] | several | - | - | -
FUMtex: Fumarate transport via diffusion (extracellular to periplasm) | Fumarate [extracellular space] <-> Fumarate [periplasm] | several | - | - | -
FUMt2_2pp: Fumarate transport via proton symport (2 H) (periplasm) | Fumarate [periplasm] + 2 H+ [periplasm] -> Fumarate [cytosol] + 2 H+ [cytosol] | several | - | dctA-I [PP_1188] | -
G3PEabcpp: Sn-glycerol-3-phosphoethanolamine transport via ABC system (periplasm) | ATP [cytosol] + Sn-Glycero-3-phosphoethanolamine [periplasm] + H2O [cytosol] -> ADP [cytosol] + Sn-Glycero-3-phosphoethanolamine [cytosol] + H+ [cytosol] + Phosphate [cytosol] | several | - | - | -
G3PGabcpp: Sn-glycerol-3-phosphoglycerol transport via ABC system (periplasm) | ATP [cytosol] + Glycerophosphoglycerol [periplasm] + H2O [cytosol] -> ADP [cytosol] + Glycerophosphoglycerol [cytosol] + H+ [cytosol] + Phosphate [cytosol] | several | - | - | -
GALCTtex: D-galactarte transport via diffusion (extracellular to periplasm) | D-Galactarate [extracellular space] <-> D-Galactarate [periplasm] | several | - | - | -
GALCTt2rpp: D-galactarte transport via proton symport, reversible (periplasm) | D-Galactarate [periplasm] + H+ [periplasm] <-> D-Galactarate [cytosol] + H+ [cytosol] | several | - | gudP [PP_3600] or PP_4758 or PP_1710 | -
GALURtex: D-galacturonate transport via diffusion (extracellular to periplasm) | D-Galacturonate [extracellular space] <-> D-Galacturonate [periplasm] | several | - | galP-I [PP_1173] | -
GALURt2rpp: D-galacturonate transport via proton symport, reversible (periplasm) | D-Galacturonate [periplasm] + H+ [periplasm] <-> D-Galacturonate [cytosol] + H+ [cytosol] | several | - | PP_1167 and dctP [PP_1169] and PP_1168 | -
GCALDtabcpp: Glycaldehyde transport via ABC system  periplasm | ATP [cytosol] + Glycolaldehyde [periplasm] + H2O [cytosol] -> ADP [cytosol] + Glycolaldehyde [cytosol] + H+ [cytosol] + Phosphate [cytosol] | several | - | PP_2673 and PP_2676 | -
GLCNtex: D-gluconate transport via diffusion (extracellular to periplasm) | D-Gluconate [extracellular space] <-> D-Gluconate [periplasm] | several | - | galP-I [PP_1173] | -
GLCNt2rpp: D-gluconate transport via proton symport, reversible (periplasm) | D-Gluconate [periplasm] + H+ [periplasm] <-> D-Gluconate [cytosol] + H+ [cytosol] | several | - | gntT [PP_3417] or PP_0652 | -
GLCRtex: D-glucarate transport via diffusion (extracellular to periplasm) | D-Glucarate [extracellular space] <-> D-Glucarate [periplasm] | several | - | - | -
GLCRt2rpp: D-glucarate transport via proton symport, reversible (periplasm) | D-Glucarate [periplasm] + H+ [periplasm] <-> D-Glucarate [cytosol] + H+ [cytosol] | several | - | gudP [PP_3600] or PP_4758 or PP_1710 | -
GLCURtex: D-glucuronat transport via diffusion (extracellular to periplasm) | D-Glucuronate [extracellular space] <-> D-Glucuronate [periplasm] | several | - | galP-I [PP_1173] | -
GLCURt2rpp: D-glucuronate transport via proton symport, reversible (periplasm) | D-Glucuronate [periplasm] + H+ [periplasm] <-> D-Glucuronate [cytosol] + H+ [cytosol] | several | - | PP_1167 and dctP [PP_1169] and PP_1168 | -
GLCtex: Glucose transport via diffusion (extracellular to periplasm) | D-Glucose [extracellular space] <-> D-Glucose [periplasm] | several | - | oprB-I [PP_1019] or oprB-II [PP_1445] or oprB-III [PP_3570] | -
GLCDpp: Glucose dehydrogenase (ubiquinone-8 as acceptor) (periplasm) | D-Glucose [periplasm] + H2O [periplasm] + Ubiquinone-8 [cytosol] -> D-Gluconate [periplasm] + H+ [periplasm] + Ubiquinol-8 [cytosol] | several | - | gcd [PP_1444] | -
GLCabcpp: D-glucose transport via ABC system (periplasm) | ATP [cytosol] + D-Glucose [periplasm] + H2O [cytosol] -> ADP [cytosol] + D-Glucose [cytosol] + H+ [cytosol] + Phosphate [cytosol] | several | 3.6.3.17 | gtsA [PP_1015] and gtsB [PP_1016] and gtsC [PP_1017] and gtsD [PP_1018] | -
GLNtex: L-glutamine transport via diffusion (extracellular to periplasm) | L-Glutamine [extracellular space] <-> L-Glutamine [periplasm] | several | - | opdP [PP_0883] | -
GLUTARtex: Glutarate transport via diffusion  extracellular to periplasm | Glutarate [extracellular space] <-> Glutarate [periplasm] | several | - | - | -
GLUTARt2rpp: Glutarate reversible transport via symport  periplasm | Glutarate [periplasm] + H+ [periplasm] <-> Glutarate [cytosol] + H+ [cytosol] | several | - | kgtP [PP_1400] | -
GLUtex: L-glutamate transport via diffusion (extracellular to periplasm) | L-Glutamate [extracellular space] <-> L-Glutamate [periplasm] | several | - | opdP [PP_0883] | -
GLUabcpp: L-glutamate transport via ABC system (periplasm) | ATP [cytosol] + L-Glutamate [periplasm] + H2O [cytosol] -> ADP [cytosol] + L-Glutamate [cytosol] + H+ [cytosol] + Phosphate [cytosol] | several | 3.6.3.21 | (yhdW [PP_1297] and yhdY [PP_1299] and yhdZ [PP_1300] and yhdX [PP_1298]) or (gltI [PP_1071] and gltJ [PP_1070] and gltL [PP_1068] and gltK [PP_1069]) | -
GLUt2rpp: L-glutamate transport via proton symport, reversible (periplasm) | L-Glutamate [periplasm] + H+ [periplasm] -> L-Glutamate [cytosol] + H+ [cytosol] | several | - | gltP [PP_0137] | -
GLUt4pp: Na+/glutamate symport (periplasm) | L-Glutamate [periplasm] + Sodium [periplasm] -> L-Glutamate [cytosol] + Sodium [cytosol] | several | - | gltS [PP_0996] | -
GLYALDtex: Glyceraldehyde transport via diffusion (extracellular to periplasm) | D-Glyceraldehyde [extracellular space] <-> D-Glyceraldehyde [periplasm] | several | - | - | -
GLYALDtpp: Glyceraldehyde facilitated diffusion (periplasm) | D-Glyceraldehyde [periplasm] <-> D-Glyceraldehyde [cytosol] | several | - | glpF [PP_1076] | -
GLYBtex: Glycine betaine transport via diffusion (extracellular to periplasm) | Glycine betaine [extracellular space] <-> Glycine betaine [periplasm] | several | - | - | -
GLYBabcpp: Glycine betaine transport via ABC system (periplasm) | ATP [cytosol] + Glycine betaine [periplasm] + H2O [cytosol] -> ADP [cytosol] + Glycine betaine [cytosol] + H+ [cytosol] + Phosphate [cytosol] | several | - | (yehX [PP_0868] and (yehW [PP_0869] or PP_0871) and PP_0870) or (cbcV [PP_0294] and cbcW [PP_0295] and cbcX [PP_0296]) or (betX [PP_1741] and cbcV [PP_0294] and cbcW [PP_0295]) | -
GLYBt2pp: Glycine betaine transport via proton symport (periplasm) | Glycine betaine [periplasm] + H+ [periplasm] -> Glycine betaine [cytosol] + H+ [cytosol] | several | - | proP [PP_2914] | -